Nicotinate and nicotinamide metabolism in an unnamed organism
Subsystem of iRhto1108C (BioModels MODEL2408140001), a genome-scale metabolic model of an unnamed organism. It holds 17 reactions and 19 genes.
The model assigns no subsystems; reactions are grouped by the KEGG pathway of their KEGG reaction, so a group may be only a fragment of its pathway.

reaction | equation | compartment | EC | gene rule | PMID
NAD diphosphatase | H2O + NAD → AMP + 2 H+ + NMN | peroxisome | 3.6.1.9 | NPY1 | -
NAD kinase | ATP + NAD → ADP + H+ + NADP(+) | cytoplasm | 2.7.1.23 | YEF1 | -
NAD kinase | ATP + NAD → ADP + H+ + NADP(+) | mitochondrion | 2.7.1.23 | YEF1 | -
NAD nucleosidase | H2O + NAD → ADP-ribose + H+ + nicotinamide | nucleus | 3.2.2.5 | SIR2 or HST3 or HST2 | -
NAD synthase | ATP + deamido-NAD(+) + L-glutamine + H2O ⇌ AMP + L-glutamate + H+ + NAD + diphosphate | nucleus | 6.3.5.1 | QNS1 | -
NAPRtase | H+ + nicotinate + PRPP → nicotinic acid D-ribonucleotide + diphosphate | mitochondrion | 6.3.4.21 | NPT1 | -
nicotinate-nucleotide diphosphorylase (carboxylating) | 2 H+ + PRPP + quinolinate → carbon dioxide + nicotinic acid D-ribonucleotide + diphosphate | cytoplasm | 2.4.2.19 | BNA6 | -
nicotinate-nucleotide adenylyltransferase | ATP + H+ + nicotinic acid D-ribonucleotide → deamido-NAD(+) + diphosphate | cytoplasm | 2.7.7.1 | NMA1,NMA2 | -
NAD synthase | ATP + deamido-NAD(+) + L-glutamine + H2O → AMP + L-glutamate + H+ + NAD + diphosphate | cytoplasm | 6.3.5.1 | QNS1 | -
nicotinate-nucleotide diphosphorylase (carboxylating) | 2 H+ + PRPP + quinolinate → carbon dioxide + nicotinic acid D-ribonucleotide + diphosphate | mitochondrion | 2.4.2.19 | BNA6 | -
purine-nucleoside phosphorylase | phosphate + nicotinamide ribose → H+ + nicotinamide + alpha-D-ribose 1-phosphate | cytoplasm | 3.2.2.3 | (URH1 or rt5402) and MEU1 and PNP1 | -
nicotinamidase | H2O + nicotinamide → nicotinate + ammonium | cytoplasm | 3.5.1.19 | PNC1 | -
NAPRtase | H+ + nicotinate + PRPP → nicotinic acid D-ribonucleotide + diphosphate | cytoplasm | 6.3.4.21 | NPT1 | -
nicotinamide N-methyltransferase | S-adenosyl-L-methionine + nicotinamide → 1-methylnicotinamide + S-adenosyl-L-homocysteine | cytoplasm | 2.1.1.1 | NNT1 or rt4917 or rt5672 | -
ribosylnicotinamide kinase | ATP + nicotinamide ribose → ADP + H+ + NMN | cytoplasm | 2.7.1.22 | NRK1 | -
nicotinamide-nucleotide adenylyltransferase | ATP + H+ + NMN → NAD + diphosphate | cytoplasm | 2.7.7.1 | NMA1,NMA2 or POF1 | -
nicotinamide-nucleotide adenylyltransferase | ATP + H+ + NMN → NAD + diphosphate | nucleus | 2.7.7.1 | NMA1,NMA2 | -